# PR:000036301

Organism: Schizosaccharomyces pombe
Source: iPTMnet
Note: the organism is that of the substrates

Substrates (phosphorylation sites) (2):
- cdc12 (cytokinetic formin Cdc12): S463 (PRO); S64 (PRO); T151 (PRO); T20 (PRO); T22 (PRO); T95 (PRO); PMID 29343550
- crb2 (DNA repair protein): T187 (PRO); T215 (PRO); T235 (PRO); PMID 24074952
